Pathway: chorismate biosynthesis
Organism: Ralstonia pickettii (strain 12J)

Class: Metabolic intermediate biosynthesis

Sub-pathway: chorismate from D-erythrose 4-phosphate and phosphoenolpyruvate
Step 2 of 7: 3-dehydroquinate synthase, gene aroB (Rpic_3247), UniProt B2UEG9, EC 4.2.3.4
  7-phospho-2-dehydro-3-deoxy-D-arabino-heptonate = 3-dehydroquinate + phosphate [RHEA:21968]
  Cofactors: Co(2+), Zn(2+), NAD(+)
  Location: Cytoplasm
  Evidence for the pathway: by sequence model
Step 3 of 7: 3-dehydroquinate dehydratase, gene aroQ (Rpic_3030), UniProt B2UCE8, EC 4.2.1.10
  3-dehydroquinate = 3-dehydroshikimate + H2O [RHEA:21096]
  Evidence for the pathway: by sequence model
Step 6 of 7: 3-phosphoshikimate 1-carboxyvinyltransferase, gene aroA (Rpic_0777), UniProt B2U886, EC 2.5.1.19
  3-phosphoshikimate + phosphoenolpyruvate => 5-O-(1-carboxyvinyl)-3-phosphoshikimate + phosphate [RHEA:21256]
  Location: Cytoplasm
  Function: Catalyzes the transfer of the enolpyruvyl moiety of phosphoenolpyruvate (PEP) to the 5-hydroxyl of shikimate-3-phosphate (S3P) to produce enolpyruvyl shikimate-3-phosphate and inorganic phosphate.
  Evidence for the pathway: by sequence model
Step 7 of 7: Chorismate synthase, gene aroC (Rpic_1987), UniProt B2UGK8, EC 4.2.3.5
  5-O-(1-carboxyvinyl)-3-phosphoshikimate = chorismate + phosphate [RHEA:21020]
  Cofactors: FMNH2
  Evidence for the pathway: by sequence model
